Relations of Homo sapiens FIP1L1 in Comparative Toxicogenomics Database, through Pathway Commons
Pathway Commons computed the links between genes from records about chemicals. Many just mean that two genes share a chemical or a treatment in the cited papers.

FIP1L1 has its expression controlled by FGF2 [PMID 37664457]; NOG [PMID 27188386].
FIP1L1 has its state changed by OGA.
FIP1L1 is affected by 4,4'-sulfonyldiphenol [PMID 31945527]; Arsenic [PMID 25304211]; CGP 52608 [PMID 28238834]; Dasatinib [PMID 18619723]; FR900359 [PMID 37730182]; atrazine [PMID 22378314]; benzo[a]pyrene diol epoxide I [PMID 19150397]; bisphenol A [PMID 31601247, 33376534, 37567409]; caffeine [PMID 35688186]; cisplatin [PMID 27392435]; coumarin [PMID 35688186]; cyclosporin A [PMID 25562108]; dorsomorphin [PMID 27188386]; doxorubicin [PMID 29803840]; enzyme inhibitor [PMID 23301498]; fulvestrant [PMID 31601247]; hydrogen peroxide [PMID 18951874, 21179406]; ivermectin [PMID 32959892]; menadione [PMID 20044591]; phenobarbital [PMID 19159669]; phenylmercury acetate [PMID 26272509, 27188386]; ribonucleotide; sunitinib [PMID 31533062]; theophylline [PMID 18951874]; valproic acid [PMID 23179753, 25979313].
FIP1L1 is in a complex with PDGFRA; RORA.